EC 3.4.22.60: caspase-7

Reaction catalysed:
- Strict requirement for an Asp residue at position P1 and has a preferred cleavage sequence of Asp-Glu-Val-Asp-|-
Other names: apoptotic protease Mch-3; CASP-7; CMH-1; ICE-LAP3; ICE-like apoptotic protease 3; Mch3
Comments:
- Caspase-7 is an effector/executioner caspase, as are caspase-3 (EC 3.4.22.56) and caspase-6 (EC 3.4.22.59).
- These caspases are responsible for the proteolysis of the majority of cellular polypeptides, [e.g. poly(ADP-ribose) polymerase (PARP)], which lead to the apoptotic phenotype.
- Although a hydrophobic residue at P5 of caspase-2 (EC 3.4.22.55) and caspase-3 leads to more efficient hydrolysis, the amino-acid residue at this location in caspase-7 has no effect.
- Caspase-7 is activated by the initiator caspases [caspase-8 (EC 3.4.22.61), caspase-9 (EC 3.4.22.62) and caspase-10 (EC 3.4.22.63)].
- Removal of the N-terminal prodomain occurs before cleavage in the linker region between the large and small subunits.
- Belongs to peptidase family C14.
Class: Hydrolases (EC 3.-.-.-) > Acting on peptide bonds (peptidases) (EC 3.4.-.-) > Cysteine endopeptidases (EC 3.4.22.-)

Swiss-Prot proteins (6 in 6 organisms):
- Caenorhabditis elegans: ced-3 (P42573)
- Caenorhabditis remanei (Caenorhabditis vulgaris): ced-3 (P45436)
- Gallus gallus (Chicken): CASP7 (F1NV61)
- Homo sapiens (Human): CASP7 (P55210)
- Mesocricetus auratus (Golden hamster): CASP7 (P55214)
- Mus musculus (Mouse): Casp7 (P97864)
